Pathway: CMP-3-deoxy-D-manno-octulosonate biosynthesis
Organism: Psychrobacter cryohalolentis (strain ATCC BAA-1226 / DSM 17306 / VKM B-2378 / K5)

Class: Nucleotide-sugar biosynthesis

Sub-pathway: CMP-3-deoxy-D-manno-octulosonate from 3-deoxy-D-manno-octulosonate and CTP
Step 1 of 1: 3-deoxy-manno-octulosonate cytidylyltransferase, gene kdsB (Pcryo_1064), UniProt Q1QBV8, EC 2.7.7.38
  3-deoxy-alpha-D-manno-oct-2-ulosonate + CTP = CMP-3-deoxy-beta-D-manno-octulosonate + diphosphate [RHEA:23448]
  Location: Cytoplasm
  Evidence for the pathway: by sequence model
